MCM3AP: pathway-derived functional interactions
Reactome functional interaction network. Organism: Homo sapiens.

- MCM3AP is acted on by [expression control] SPI1.